A KEGG ortholog group

## Functional classification
- KEGG Orthology (KO) > Brite Hierarchies > Protein families: signaling and cellular processes > Domain-containing proteins not elsewhere classified
- Domain-containing proteins not elsewhere classified > Src homology (SH) domain-containing proteins > Signal transducing adaptor proteins

The ortholog described above: breast cancer anti-estrogen resistance protein 3
KEGG ortholog K23688
Symbol: BCAR3, SH2D3B

## Genes in model organisms
- Homo sapiens (human): BCAR3
- Mus musculus (house mouse): Bcar3
- Rattus norvegicus (rat): Bcar3
- Danio rerio (zebrafish): sh2d3a, bcar3

## References
- van Agthoven T et al. Identification of BCAR3 by a random search for genes involved in antiestrogen resistance of human breast cancer cells. EMBO J 17:2799-808 (1998) PMID:9582273
